SMAD2: pathway-derived functional interactions
Reactome functional interaction network. Organism: Homo sapiens.

- SMAD2 acts on [activation, same complex, shared input] MAX, TGIF2.
- SMAD2 acts on [catalysis, same complex, shared input] RPS27A, UBA52, UBB, UBC.
- SMAD2 acts on [expression control, same complex, shared input] SMURF2.
- SMAD2 acts on [expression control] PSG1, TNC, TNNC1.
- SMAD2 acts on and is inhibited (-) by [activation, inhibition, same complex, same reaction, shared input] SMAD3.
- SMAD2 acts on and is inhibited (-) by [activation, inhibition, same complex, shared input] FOXG1, HDAC1, MYC, NANOG, POU5F1, SOX2, TGIF1, ZBTB17.
- SMAD2 inhibits (-) [inhibition, same complex, shared input] WWTR1.
- SMAD2 inhibits (-) and is acted on by [expression control, inhibition, same complex, shared input] SP1.
- SMAD2 is acted on by [activation, same complex, shared input] PPM1A, TGFB1.
- SMAD2 is acted on by [activation] CAMK2A, CTDSP1, CTDSP2, CTDSPL, DAB2, GPC1, KAT2B, KPNA2, MAP3K1, NUP153, NUP214, PIAS3, TGFB2.
- SMAD2 is acted on by [catalysis] ACVR1B, ACVR1C, ACVR2A, ACVR2B, CCNC, CCNK, CCNT1, CCNT2, CDK8, CDK9, CFC1, CRIPTO, GDF1, INHBA, INHBB, NODAL, UBE2D1, UBE2D3.
- SMAD2 is acted on by [expression control] E2F1.
- SMAD2 is functionally linked, without direction, to [activation, catalysis, inhibition] MAPK1, MAPK3.
- SMAD2 is functionally linked, without direction, to [activation, inhibition, same complex, same reaction, shared input] TGFBR1, TGFBR2.
- SMAD2 is functionally linked, without direction, to [activation, inhibition] CITED1, CREBBP, EP300.
- SMAD2 is functionally linked, without direction, to [same complex, same reaction, shared input] FOXO1, FOXO3, FOXO4, MIXL1, ZFYVE9.
- SMAD2 is functionally linked, without direction, to [same complex, same reaction] NCOA3, PML.
- SMAD2 is functionally linked, without direction, to [same complex, shared input] CEBPB, CTNNB1, DCP1A, DYNLRB1, E2F4, E2F5, EOMES, FOXA2, FOXP1, GATA4, GATA6, KLF4, MED15, MEN1, MTMR4, NCOR2, NEDD4L, NKX2-5, PARP1, PBX1, PMEPA1, PRDM14, RBL1, SALL4, SKIL, TBPL2, TBXT, TCF7L2, TEAD2, TEAD4, TFDP1, TFDP2, TRIM33, YAP1, ZSCAN10.
- SMAD2 is functionally linked, without direction, to [same complex] USP15.
- SMAD2 is functionally linked, without direction, to [same reaction] ATP1B4, EPAS1, FOS, JUN, NR3C1, NR5A1, SNW1, ZIC3.
- SMAD2 is functionally linked, without direction, to [shared input] CAV1, SMURF1, TGFBRAP1, ZFYVE16.
- SMAD2 is inhibited by (-) [activation, inhibition, shared input] SMAD7.
- SMAD2 is inhibited by (-) [activation, inhibition] STRAP.
- SMAD2 is inhibited by (-) [inhibition, same complex, same reaction, shared input] SMAD4.
- SMAD2 is inhibited by (-) [inhibition, same complex, shared input] FOXH1, HDAC2, NCOR1, RBBP4, RBBP7, SAP18, SAP30, SIN3A, SIN3B, SKI.
- SMAD2 is inhibited by (-) [inhibition] CALM3, CTBP1, DRAP1, FKBP1A, HSPA8, SNIP1.